(1R)-Glutathionyl-(2R)-hydroxy-1,2-dihydronaphthalene <=> (1R)-N-Acetyl-L-cysteinyl-(2R)-hydroxy-1,2-dihydronaphthalene
KEGG reaction R07006

Equation
(1R)-Glutathionyl-(2R)-hydroxy-1,2-dihydronaphthalene <=> (1R)-N-Acetyl-L-cysteinyl-(2R)-hydroxy-1,2-dihydronaphthalene

Compounds
  (1R)-Glutathionyl-(2R)-hydroxy-1,2-dihydronaphthalene (C14793, C20H25N3O7S)
  (1R)-N-Acetyl-L-cysteinyl-(2R)-hydroxy-1,2-dihydronaphthalene (C14797, C15H17NO4S)

Substrate-product pairs
  (1R)-Glutathionyl-(2R)-hydroxy-1,2-dihydronaphthalene / (1R)-N-Acetyl-L-cysteinyl-(2R)-hydroxy-1,2-dihydronaphthalene (RC02941)

Pathways
  Metabolism of xenobiotics by cytochrome P450 (map00980)

Comment
  multi-step reaction (see R03916+R04951+R04950)
  incomplete reaction
